muraglitazar
Mus musculus, Comparative Toxicogenomics Database, MeSH C500085

Interactions in context:
- muraglitazar binds to and results in increased activity of PPARA protein (PMID 17675651)
- muraglitazar binds to and results in increased activity of PPARG protein (PMID 17675651)
